Curated chemical-gene interactions, Comparative Toxicogenomics Database
Organism: Homo sapiens

The compound results in decreased activity of protein:
- P2RY11 (PMID 32941855)

Interactions in context:
- the compound inhibits the reaction [Adenosine Triphosphate results in increased expression of IL6 protein] (PMID 24793913)
- the compound inhibits the reaction [Silicon Dioxide analog results in increased expression of IL6 protein] (PMID 24793913)
- the compound inhibits the reaction [Uridine Triphosphate results in increased expression of IL6 protein] (PMID 24793913)
- the compound binds to and results in decreased activity of P2RY11 protein (PMID 22129738)

Effects on cell and tissue processes:
- the compound inhibits the reaction [Cesium-137 results in increased positive regulation of response to DNA damage stimulus], in Bronchi, Epithelial Cells, Cell Line, Transformed (PMID 32941855)
- the compound inhibits the reaction [[Cesium-137 results in increased positive regulation of response to DNA damage stimulus] which results in increased expression of and affects the localization of H2AX protein modified form], in Bronchi, Epithelial Cells, Cell Line, Transformed (PMID 32941855)
- the compound inhibits the reaction [[Cesium-137 results in increased positive regulation of response to DNA damage stimulus] which results in increased expression of and affects the localization of TP53BP1 protein], in Bronchi, Epithelial Cells, Cell Line, Transformed, Cell Nucleus (PMID 32941855)

Compound: NF157 compound (MeSH C526891)
